# Neuronal acetylcholine receptor subunit alpha-6 (gene CHRNA6, UniProt Q15825, HMDBP12053, locus 8p11.21)

Organism: Homo sapiens
General function: Involved in acetylcholine receptor activity
Specific function: After binding acetylcholine, the AChR responds by an extensive change in conformation that affects all subunits and leads to opening of an ion-conducting channel across the plasma membrane

## Associated metabolites
Ethanol (PMID 23641218, 19270242)